A compound

[Properties]
Formula: C33H43N5O4
Exact mass: 573.3315
Mol weight: 573.72

The compound described above: Amphibine A
KEGG compound C09997

[Cross-references]
CAS: 36535-97-4
PubChem: 12183
ChEBI: 2680
KNApSAcK: C00001992
J-GLOBAL: J17.939F
